Relations of Homo sapiens MNAT1 in INOH, through Pathway Commons
Pathway Commons derived these pairs by rule from the database's reactions. Any PMIDs belong to those reactions, and may not test the pair. Where INOH names a whole class, such as kinases, every member is listed, tested or not.

MNAT1 changes the state of AKT1 [PMID 13678960, 15996891, 16303314]; AKT2 [PMID 13678960, 15996891, 16303314]; AKT3 [PMID 13678960, 15996891, 16303314].
MNAT1 controls phosphorylation of AKT1 [PMID 15996891, 16303314]; AKT2 [PMID 15996891, 16303314]; AKT3 [PMID 15996891, 16303314].